Mechanism and role of ferroptosis in heart failure
Programmed Cell Death in Heart Failure: Mechanisms, Impacts, and Therapeutic Prospects. Dongda Wu, et al. Rev Cardiovasc Med. 2025 Jul;26(7). PMC12326417, F5

The mechanism and role of ferroptosis in heart failure. The accumulation of iron within cells promotes the formation of free radicals, which subsequently causes lipid peroxidation and leads to ferroptosis. This process is aggravated by the depletion of glutathione (GSH) and the inactivation of glutathione peroxidase 4 (GPX4), which usually alleviates oxidative damage. The nuclear factor erythroid 2-related factor 2 (Nrf2) and p53 signaling pathways were also involved in the regulation of ferroptosis. The activation of ferroptosis leads to increased myocardial cell death and is associated with worse clinical outcomes. FSP1, ferroptosis suppressor protein 1. Fig. 5 was created with Figdraw

Automatic matches of the figure's words to Homo sapiens gene names (unchecked): GPX4, S100A4, ATL1, AIFM2, GABPA, NFE2L2, TP53, TP63, TP73
